Pathway figure: Graphical abstract of this paper
Paper: Micheliolide reduces the damage, pyroptosis and oxidative stress of cardiomyocytes caused by OGD/R by regulating the AMPK signaling pathway. Jinzhu Yin, et al. J Clin Biochem Nutr. 2026 Jan;78(1). PMC12832142, F6
Automatic matches of the figure's words to Homo sapiens gene names (unchecked): FH, CLEC4D, PRKAA1, PRKAA2, PRKAB1, PRKAB2, PRKAG1, PRKAG2, PRKAG3, NLRP3, IL1A, IL1B, FGFR1, LDHA, LDHB, LDHC, SOD1, SOD2, SOD3

Caption: The graphical abstract of this paper. OGD/R stimulates cardiomyocyte pyroptosis and oxidative damage, which is manifested by increased expression of NLRP3, N-GSDMD, Caspase-1, and IL-1β; increased levels of SOD, MDA, and ROS, and decreased levels of GSH-Px, leading to cell damage. Micheliolide can alleviate OGD/R-induced pyroptosis and oxidative stress through the AMPK signaling pathway
